MIBiG BGC0001245: lasiodiplodin

Organism: Lasiodiplodia theobromae (NCBI taxon 45133)
Biosynthetic class: PKS
Locus: KJ434938.1, positions 3800-30072
Annotation: completeness unknown, quality questionable.

Compounds
lasiodiplodin: C17H24O4, 292.1675 Da; SMILES C[C@H]1CCCCCCCC2=CC(=CC(=C2C(=O)O1)OC)O; database ids pubchem:14562696

Genes, in cluster order
lasG (AHV78243.1; 213 aa, - strand): glutathione-S-transferase. predicted role: biosynthetic, additional; domains GST_N_3, GST_C
lasS1 (AHV78245.1; 2390 aa, + strand): LasS1. predicted role: biosynthetic; domain order PKS_KS(Iterative-KS) - PKS_AT - PKS_DH - PKS_ER - PKS_KR - PKS_PP
lasM (AHV78244.1; 398 aa, + strand): LasM. predicted role: biosynthetic, additional
lasR (AHV78246.1; 369 aa, - strand): LasR
lasS2 (AHV78247.1; 2083 aa, + strand): LasS2. predicted role: biosynthetic; domain order SAT - PKS_KS(Iterative-KS) - PKS_AT - PT - PP-binding
AHV78248.1 (477 aa, + strand): Kp43 protease. predicted role: biosynthetic, additional; domains Peptidase_S8

References: PMID 24597618